FOXD2 (forkhead box D2)
Signalling relations curated in SPIKE. Organism: Homo sapiens.

Upstream: PAX6 activates (+) FOXD2 by transcription regulation. In the optic cup [Baumer 2002, PMID 12223410]